Therapeutic Bioactive Compounds in Hepatocellular Carcinoma
Roles of Therapeutic Bioactive Compounds in Hepatocellular Carcinoma. Divya Jain, et al. Oxid Med Cell Longev. 2021;2021:9068850. PMC8572616, F3

Wnt/β-catenin signaling pathway. APC: adenomatous polyposis coli; GSK3β: glycogen synthase kinase 3 beta.
